Proposed biosynthetic pathway to 8-azaguanine
Identification of 8-Azaguanine Biosynthesis–Related Genes Provides Insight Into the Enzymatic and Non-enzymatic Biosynthetic Pathway for 1,2,3-Triazole. Feifei Hou, et al. Front Bioeng Biotechnol. 2020;8:603514. PMC7674941, F5

Possible Homo sapiens genes, matched automatically to the figure's text: ARHGEF12, KCNK1, MTG1, ST13, STIP1, HOPX
